EC 1.1.1.394: aurachin B dehydrogenase (BRENDA)
Reaction: 4-[(2E,6E)-farnesyl]-3,4-dihydroxy-2-methyl-3,4-dihydroquinoline 1-oxide + NAD+ = 4-[(2E,6E)-farnesyl]-4-hydroxy-2-methyl-3-oxo-3,4-dihydroquinoline 1-oxide + NADH + H+
Class: Oxidoreductases > Acting on the CH-OH group of donors > With NAD+ or NADP+ as acceptor
Synonyms: AuaH
MetaCyc pathways: aurachin A, B, C and D biosynthesis

Katsuyama, Y.; Harmrolfs, K.; Pistorius, D.; Li, Y. and Muller, R. A semipinacol rearrangement directed by an enzymatic system featuring dual-function FAD-dependent monooxygenase (2012), Angew. Chem. Int. Ed. Engl., 51, 9437-9440.
Organisms: Stigmatella aurantiaca, Stigmatella aurantiaca Sg a15
Protein: auaH (H1ZZB0) (gene auaH) [Stigmatella aurantiaca, Stigmatella aurantiaca Sg a15]
Reaction and mechanism: aurachin B + NAD+ + H2O = 4-[(2E,6E)-farnesyl]-4-hydroxy-2-methyl-3-oxo-3,4-dihydroquinoline 1-oxide + NADH + H+ (reaction mechanism, overview) [Stigmatella aurantiaca]
Natural substrates and products: 3,4-dihydroxy-2-methyl-4-[(2E,6E)-farnesyl]-3,4-dihydroquinoline 1-oxide + NAD+ -> 4-hydroxy-2-methyl-3-oxo-4-[(2E,6E)-farnesyl]-3,4-dihydroquinoline 1-oxide + NADH + H+ (product: i.e aurachin B) [Stigmatella aurantiaca, Stigmatella aurantiaca Sg a15]
Cofactors: NAD+ [Stigmatella aurantiaca]
Function: metabolism (the enzyme catalyzes the second step in the biosynthetic pathway from aurachin C to aurachin B. Aurachin C is first converted to 3,4-dihydroxy-2-methy-4-[(2E,6E)-farnesyl]-3,4-dihydroquinoline 1-oxide by enzyme AuaG, which is then reduced to aurachin B. The pathway involves the migration of the prenyl group from position C3 to C4, probably via a pinacol type rearrangement. The equilibrium state of AuaG and the instability of 3,4-dihydroxy-2-methy-4-[(2E,6E)-farnesyl]-3,4-dihydroquinoline 1-oxide suggests the requirement of immediate reduction catalyzed by AuaH to fix the farnesyl group at the position C4 and prevent the degradation of the intermediate) [Stigmatella aurantiaca]; the enzyme possesses a Rossman fold, and both the conserved TGxxxGxG motif for NAD(P)H binding and the catalytic centers important for ketoreduction activity (YxxxK motif and the catalytic Ser residue) [Stigmatella aurantiaca]
Subunits: the enzyme possesses a Rossman fold, and both the conserved TGxxxGxG motif for NAD(P)H binding and the catalytic centers important for ketoreduction activity (YxxxK motif and the catalytic Ser residue) [Stigmatella aurantiaca]
Cloning: gene auaH, recombinant expression of the C-terminally His6-tagged enzyme in Escherichia coli [Stigmatella aurantiaca]
Purification: recombinant C-terminally HIs6-tagged enzyme from Escherichia coli by nickel affinity chromatography [Stigmatella aurantiaca]
Names used: AuaH [Stigmatella aurantiaca]